A compound

[Properties]
Formula: Pb
Exact mass: 207.9767
Mol weight: 207.20

[Pathways]
Two-component system (map02020)
Chemical carcinogenesis - reactive oxygen species (map05208)

[Networks]
ERK signaling (cancer) (nt06210)
Other MAPK signaling (cancer) (nt06211)
PI3K signaling (cancer) (nt06214)
TNF signaling (cancer) (nt06223)
HIF-1 signaling (cancer) (nt06225)
KEAP1-NRF2 signaling (cancer) (nt06226)
Antioxidant system (cancer) (nt06253)

This compound is Lead.
KEGG compound C06696
Also called: Pb

[Comment]
Lead and lead compounds
Usually existing as +2 cations

[Cross-references]
CAS: 7439-92-1
PubChem: 8921
NIKKAJI: J3.727C
